# myrtenal dehydrogenase
KEGG reaction R06403

Equation
Myrtenal + H2O + Acceptor <=> Myrtenic acid + Reduced acceptor

Compounds
H2O (C00001, H2O)
Acceptor (C00028)
Reduced acceptor (C00030)
Myrtenal (C11939, C10H14O)
Myrtenic acid (C11940, C10H14O2)

Substrate-product pairs
Myrtenal / Myrtenic acid (RC01500)

Pathways
Pinene, camphor and geraniol degradation (map00907)

Enzymes
(EC 1.2.-.-)

Comment
unclear reaction
